Lipopolysaccharide metabolism in Escherichia coli (strain ATCC 8739 / DSM 1576 / NBRC 3972 / NCIMB 8545 / WDCM 00012 / Crooks)

Class: Bacterial outer membrane biogenesis

Member: Lipopolysaccharide core heptose(II)-phosphate phosphatase, gene ais (EcolC_1397), UniProt B1IXT5, EC 3.1.3.-
  Location: Periplasm
  Function: Catalyzes the dephosphorylation of heptose(II) of the outer membrane lipopolysaccharide core.
  Evidence for the pathway: by sequence model
